Reaction: Trans cis dodedec 2 6 dienoyl CoA (MNXM1092821) = Cis cis dodedec 3 6 dienoyl CoA (MNXM1092822)
Not balanced or not checked.

The same reaction in each source database:
- BiGG: Trans cis dodedec 2 6 dienoyl CoA = Cis cis dodedec 3 6 dienoyl CoA

Names: Cis trans isomerization cis trans isomerization 3Z 6Z dodec dienoyl CoA

Source identifiers: BiGG 23CTI3
MetaNetX MNXR153842
